# 21-Hydroxysteroid
KEGG compound C02506

Reactions:
Steroid + [Reduced NADPH---hemoprotein reductase] + Oxygen <=> 21-Hydroxysteroid + [Oxidized NADPH---hemoprotein reductase] + H2O (R02130, EC 1.14.14.16)

Comment:
Generic compound in reaction hierarchy

Cross-references:
PubChem: 5518
ChEBI: 35344
